A compound

Properties
* Formula: C27H45NO2
* Exact mass: 415.3450
* Mol weight: 415.65

Reactions
* 16alpha,22,26-Trihydroxycholesterol <=> this compound (R08507)
* this compound <=> Tomatine (R12850)

Pathways
* Biosynthesis of various alkaloids (map00996)
* Biosynthesis of alkaloids derived from terpenoid and polyketide (map01066)

Classification
* Lipids > ST  Sterol lipids > ST01 Sterols > ST0115 Solanidines and alkaloid derivatives
* Phytochemical compounds > Alkaloids > Alkaloids derived by amination reactions > Steroid alkaloids

The compound described above: Tomatidine
KEGG compound C10826
Also called: (3beta,5alpha,22beta,25S)-Spirosolan-3-ol

Cross-references
* CAS: 77-59-8
* PubChem: 13009
* ChEBI: 9629
* LIPIDMAPS: LMST01150003
* KNApSAcK: C00002267
* NIKKAJI: J512.483B
